A drug

Properties:
- Formula: C64H91CoN13O16P
- Exact mass: 1387.5776
- Mol weight: 1388.39

Efficacy:
- Anti-anemic, Hematopoietic, Supplement (vitamin B12)

Name of this drug: Hydroxocobalamin acetate (JP18)
KEGG drug D02707
Also called: Docelan (TN)

Classification:
- Anatomical Therapeutic Chemical (ATC) classification > B BLOOD AND BLOOD FORMING ORGANS > B03 ANTIANEMIC PREPARATIONS > B03B VITAMIN B12 AND FOLIC ACID > B03BA Vitamin B12 (cyanocobalamin and analogues) > B03BA03 Hydroxocobalamin
- Anatomical Therapeutic Chemical (ATC) classification > V VARIOUS > V03 ALL OTHER THERAPEUTIC PRODUCTS > V03A ALL OTHER THERAPEUTIC PRODUCTS > V03AB Antidotes > V03AB33 Hydroxocobalamin
- Therapeutic category of drugs in Japan > 3  Agents affecting metabolism > 31  Vitamins > 313  Vitamin B preparations > 3136  Vitamin B12 preparations
- Drugs listed in the Japanese Pharmacopoeia > Chemicals

Comment:
- Therapeutic category: 3136
- ATC code: B03BA03 V03AB33
- Chemical structure group: DG00175
- Product (DG00175): D01027<US> D02707<JP/US>
- Product (mixture): D04904<JP> D04919<JP> D08829<JP>

Cross-references:
- CAS: 22465-48-1
- PubChem: 17396874
- NIKKAJI: J2.210.588D
